ScrR regulon
Bacillus licheniformis DSM 13, RegPrecise 3

Biological process: Sucrose utilization
Effector: Sucrose
Regulator family: LacI
Regulator locus tag: BLi04183
Regulog: ScrR - Bacillales
Regulator type: Transcription factor
Regulation mode: repressor
Size: 6 genes in 2 operons
Method: comparative genomics reconstruction; positions are relative to the first gene's start codon

Regulated operons:
Operon scrR
  Site: TATGTCAACCGGTTGACATA at -157 (score 7.6)
  scrR (BLi04183): Sucrose utilization transcriptional regulator ScrR, LacI family
Operon sacF-sacH-sacG-cscB-cscA
  Site: TATGTCAACCGGTTGACATA at -97 (score 7.6)
  sacF (BLi04182): Predicted fructose oligosaccharide ABC transporter, substrate-binding protein
  sacH (BLi04181): Predicted fructose oligosaccharide ABC transporter, membrane-spanning permease protein
  sacG (BLi04180): Predicted fructose oligosaccharide ABC transporter, membrane-spanning permease protein 2
  cscB (BLi04179): Sucrose permease, major facilitator superfamily
  cscA (BLi04178): Sucrose hydrolase (EC 3.2.1.26)
